MNXR205918: reaction in the MetaNetX namespace

Reaction: 1-Docosatetraenoyglycerophosphoethanolamine (22:4, Delta 7, 10, 13, 16) + cholesterol ester = cholesterol + 1,2-distearoylphosphatidylethanolamine
Not balanced or not checked.

The same reaction in each source database:
- VMH LCAT42e: cholesterol + phosphatidylethanolamine => cholesterol ester + 1-Docosatetraenoyglycerophosphoethanolamine (22:4, Delta 7, 10, 13, 16)
